Equation: (3R)-piperidine-3-carboxamide + H2O = (3R)-piperidine-3-carboxylate + NH4(+)
Participants:
- (3R)-piperidine-3-carboxamide [(R)-nipecotamide(1+)]: CHEBI:60118; formula C6H13N2O, charge 1; SMILES NC(=O)[C@@H]1CCC[NH2+]C1
- H2O [water]: CHEBI:15377; formula H2O, charge 0; SMILES O
- (3R)-piperidine-3-carboxylate [(R)-nipecotic acid zwitterion]: CHEBI:60120; formula C6H11NO2, charge 0; SMILES O=C([O-])[C@@H]1CCC[NH2+]C1
- NH4(+) [ammonium]: CHEBI:28938; formula H4N, charge 1; SMILES [NH4+]
Reaction SMILES (left to right): NC(=O)[C@@H]1CCC[NH2+]C1.[H]O[H]>>O=C([O-])[C@@H]1CCC[NH2+]C1.[H][N+]([H])([H])[H]
Status: approved, chemically balanced.

Literature: PMID:15066183

Enzyme classification: EC 3.5.1.100, (R)-amidase
Cross-references: MetaCyc RXN-14173
Rhea entry RHEA:27574.
